MNXR191124: isocitrate glyoxylate-lyase (succinate-forming)

Reaction: D-threo-isocitrate = succinate + glyoxylate
Mass and charge balanced.
EC numbers: 4.1.3.1 (isocitrate lyase)

The same reaction in each source database:
- MetaCyc ISOCIT-CLEAV-RXN: D-threo-isocitrate <=> glyoxylate + succinate
- Rhea 13245: D-threo-isocitrate = glyoxylate + succinate
- ModelSEED rxn15045 (isocitrate glyoxylate-lyase (succinate-forming); ICL; Isocitrase; Isocitratase; Isocitrate lyase; Isocitritase; R00479; glyoxylate-succinate condensation; isocitrate cleavage; isocitrate glyoxylate-lyase; isocitrate lyase; threo-Ds-isocitrate glyoxylate-lyase): D-threo-Isocitric acid = Succinate + Glyoxalate
- ModelSEED rxn19941 (isocitrate glyoxylate-lyase; ICL; ISOCIT-CLEAV-RXN.x; Isocitrase; Isocitratase; Isocitrate lyase; Isocitritase; glyoxylate-succinate condensation; isocitrate cleavage; isocitrate glyoxylate-lyase (succinate-forming); isocitrate lyase; threo-Ds-isocitrate glyoxylate-lyase): D-threo-Isocitric acid = Succinate + Glyoxalate
- ModelSEED rxn27953 (glyoxylate-succinate condensation; ICL; ISOCIT-CLEAV-RXN.m; Isocitrase; Isocitratase; Isocitrate lyase; Isocitritase; isocitrate cleavage; isocitrate glyoxylate-lyase; isocitrate glyoxylate-lyase (succinate-forming); isocitrate lyase; threo-Ds-isocitrate glyoxylate-lyase): D-threo-Isocitric acid = Succinate + Glyoxalate
- ModelSEED rxn38159 (ISOCIT-CLEAV-RXN.d; ICL; Isocitrase; Isocitratase; Isocitrate lyase; Isocitritase; glyoxylate-succinate condensation; isocitrate cleavage; isocitrate glyoxylate-lyase; isocitrate glyoxylate-lyase (succinate-forming); isocitrate lyase; threo-Ds-isocitrate glyoxylate-lyase): D-threo-Isocitric acid = Succinate + Glyoxalate
